Coumestrol (part 5 of 8)
Homo sapiens, Comparative Toxicogenomics Database, MeSH D003375

- [Coumestrol co-treated with Resveratrol] results in decreased expression of IRF2BP2 mRNA (PMID 19167446)
- [Coumestrol co-treated with 2,3-bis(3'-hydroxybenzyl)butyrolactone] results in decreased expression of IRF6 mRNA (PMID 19167446)
- [Coumestrol co-treated with Resveratrol] results in decreased expression of IRF6 mRNA (PMID 19167446)
- [Coumestrol co-treated with 2,3-bis(3'-hydroxybenzyl)butyrolactone] results in decreased expression of IRF9 mRNA (PMID 19167446)
- [Coumestrol co-treated with Resveratrol] results in decreased expression of IRF9 mRNA (PMID 19167446)
- [Coumestrol co-treated with 2,3-bis(3'-hydroxybenzyl)butyrolactone] results in decreased expression of IRS2 mRNA (PMID 19167446)
- [Coumestrol co-treated with 2,3-bis(3'-hydroxybenzyl)butyrolactone] results in increased expression of ISYNA1 mRNA (PMID 19167446)
- [Coumestrol co-treated with 2,3-bis(3'-hydroxybenzyl)butyrolactone] results in decreased expression of ITGA2 mRNA (PMID 19167446)
- [Coumestrol co-treated with Resveratrol] results in decreased expression of ITGA2 mRNA (PMID 19167446)
- [Coumestrol co-treated with 2,3-bis(3'-hydroxybenzyl)butyrolactone] results in increased expression of ITGAE mRNA (PMID 19167446)
- [Coumestrol co-treated with 2,3-bis(3'-hydroxybenzyl)butyrolactone] results in increased expression of ITGB3BP mRNA (PMID 19167446)
- [Coumestrol co-treated with Resveratrol] results in increased expression of ITGB3BP mRNA (PMID 19167446)
- [Coumestrol co-treated with 2,3-bis(3'-hydroxybenzyl)butyrolactone] results in decreased expression of ITPR1 mRNA (PMID 19167446)
- [Coumestrol co-treated with Resveratrol] results in decreased expression of ITPR1 mRNA (PMID 19167446)
- [Coumestrol co-treated with 2,3-bis(3'-hydroxybenzyl)butyrolactone] results in decreased expression of JAG1 mRNA (PMID 19167446)
- [Coumestrol co-treated with 2,3-bis(3'-hydroxybenzyl)butyrolactone] results in decreased expression of JMY mRNA (PMID 19167446)
- [Coumestrol co-treated with 2,3-bis(3'-hydroxybenzyl)butyrolactone] results in decreased expression of JUN mRNA (PMID 19167446)
- [Coumestrol co-treated with Resveratrol] results in decreased expression of JUN mRNA (PMID 19167446)
- [Coumestrol co-treated with 2,3-bis(3'-hydroxybenzyl)butyrolactone] results in decreased expression of JUNB mRNA (PMID 19167446)
- [Coumestrol co-treated with Resveratrol] results in decreased expression of JUNB mRNA (PMID 19167446)
- [Coumestrol co-treated with Resveratrol] results in decreased expression of JUP mRNA (PMID 19167446)
- [Coumestrol co-treated with Resveratrol] results in decreased expression of KAT2B mRNA (PMID 19167446)
- [Coumestrol co-treated with Resveratrol] results in increased expression of KATNAL1 mRNA (PMID 19167446)
- [Coumestrol co-treated with Resveratrol] results in decreased expression of KDM5A mRNA (PMID 19167446)
- [Coumestrol co-treated with 2,3-bis(3'-hydroxybenzyl)butyrolactone] results in decreased expression of KDM5B mRNA (PMID 19167446)
- [Coumestrol co-treated with Resveratrol] results in decreased expression of KDM5B mRNA (PMID 19167446)
- [Coumestrol co-treated with 2,3-bis(3'-hydroxybenzyl)butyrolactone] results in decreased expression of KIAA0513 mRNA (PMID 19167446)
- [Coumestrol co-treated with 2,3-bis(3'-hydroxybenzyl)butyrolactone] results in decreased expression of KIDINS220 mRNA (PMID 19167446)
- [Coumestrol co-treated with 2,3-bis(3'-hydroxybenzyl)butyrolactone] results in increased expression of KIF11 mRNA (PMID 19167446)
- [Coumestrol co-treated with Resveratrol] results in increased expression of KIF11 mRNA (PMID 19167446)
- [Coumestrol co-treated with 2,3-bis(3'-hydroxybenzyl)butyrolactone] results in increased expression of KIF14 mRNA (PMID 19167446)
- [Coumestrol co-treated with Resveratrol] results in increased expression of KIF14 mRNA (PMID 19167446)
- [Coumestrol co-treated with 2,3-bis(3'-hydroxybenzyl)butyrolactone] results in increased expression of KIF18A mRNA (PMID 19167446)
- [Coumestrol co-treated with Resveratrol] results in increased expression of KIF18A mRNA (PMID 19167446)
- [Coumestrol co-treated with 2,3-bis(3'-hydroxybenzyl)butyrolactone] results in increased expression of KIF20A mRNA (PMID 19167446)
- [Coumestrol co-treated with Resveratrol] results in increased expression of KIF20A mRNA (PMID 19167446)
- [Coumestrol co-treated with 2,3-bis(3'-hydroxybenzyl)butyrolactone] results in increased expression of KIF2C mRNA (PMID 19167446)
- [Coumestrol co-treated with Resveratrol] results in increased expression of KIF2C mRNA (PMID 19167446)
- [Coumestrol co-treated with 2,3-bis(3'-hydroxybenzyl)butyrolactone] results in decreased expression of KIF5C mRNA (PMID 19167446)
- [Coumestrol co-treated with 2,3-bis(3'-hydroxybenzyl)butyrolactone] results in increased expression of KIFC1 mRNA (PMID 19167446)
- [Coumestrol co-treated with 2,3-bis(3'-hydroxybenzyl)butyrolactone] results in decreased expression of KLF12 mRNA (PMID 19167446)
- [Coumestrol co-treated with 2,3-bis(3'-hydroxybenzyl)butyrolactone] results in decreased expression of KLF6 mRNA (PMID 19167446)
- [Coumestrol co-treated with 2,3-bis(3'-hydroxybenzyl)butyrolactone] results in decreased expression of KLF9 mRNA (PMID 19167446)
- [Coumestrol co-treated with Resveratrol] results in decreased expression of KLF9 mRNA (PMID 19167446)
- [Coumestrol co-treated with 2,3-bis(3'-hydroxybenzyl)butyrolactone] results in increased expression of KLHDC3 mRNA (PMID 19167446)
- [Coumestrol co-treated with 2,3-bis(3'-hydroxybenzyl)butyrolactone] results in decreased expression of KLHL24 mRNA (PMID 19167446)
- [Coumestrol co-treated with 2,3-bis(3'-hydroxybenzyl)butyrolactone] results in decreased expression of KLHL5 mRNA (PMID 19167446)
- [Coumestrol co-treated with Resveratrol] results in decreased expression of KLRG2 mRNA (PMID 19167446)
- [Coumestrol co-treated with 2,3-bis(3'-hydroxybenzyl)butyrolactone] results in decreased expression of KMT2E mRNA (PMID 19167446)
- [Coumestrol co-treated with Resveratrol] results in increased expression of KNL1 mRNA (PMID 19167446)
- [Coumestrol co-treated with 2,3-bis(3'-hydroxybenzyl)butyrolactone] results in increased expression of KNSTRN mRNA (PMID 19167446)
- [Coumestrol co-treated with Resveratrol] results in increased expression of KNSTRN mRNA (PMID 19167446)
- [Coumestrol co-treated with Resveratrol] results in increased expression of KNTC1 mRNA (PMID 19167446)
- [Coumestrol co-treated with 2,3-bis(3'-hydroxybenzyl)butyrolactone] results in decreased expression of KPNA4 mRNA (PMID 19167446)
- [Coumestrol co-treated with 2,3-bis(3'-hydroxybenzyl)butyrolactone] results in decreased expression of KRT80 mRNA (PMID 19167446)
- [Coumestrol co-treated with 2,3-bis(3'-hydroxybenzyl)butyrolactone] results in decreased expression of L1CAM mRNA (PMID 19167446)
- [Coumestrol co-treated with Resveratrol] results in decreased expression of L1CAM mRNA (PMID 19167446)
- [Coumestrol co-treated with 2,3-bis(3'-hydroxybenzyl)butyrolactone] results in increased expression of L2HGDH mRNA (PMID 19167446)
- [Coumestrol co-treated with Resveratrol] results in increased expression of L2HGDH mRNA (PMID 19167446)
- [Coumestrol co-treated with 2,3-bis(3'-hydroxybenzyl)butyrolactone] results in increased expression of LAGE3 mRNA (PMID 19167446)
- [Coumestrol co-treated with 2,3-bis(3'-hydroxybenzyl)butyrolactone] results in decreased expression of LARP6 mRNA (PMID 19167446)
- [Coumestrol co-treated with Resveratrol] results in increased expression of LBR mRNA (PMID 19167446)
- [Coumestrol co-treated with 2,3-bis(3'-hydroxybenzyl)butyrolactone] results in increased expression of LCMT2 mRNA (PMID 19167446)
- [Coumestrol co-treated with 2,3-bis(3'-hydroxybenzyl)butyrolactone] results in increased expression of LDLR mRNA (PMID 19167446)
- [Coumestrol co-treated with 2,3-bis(3'-hydroxybenzyl)butyrolactone] results in decreased expression of LEPR mRNA (PMID 19167446)
- [Coumestrol co-treated with 2,3-bis(3'-hydroxybenzyl)butyrolactone] results in decreased expression of LGALS1 mRNA (PMID 19167446)
- [Coumestrol co-treated with 2,3-bis(3'-hydroxybenzyl)butyrolactone] results in increased expression of LIG1 mRNA (PMID 19167446)
- [Coumestrol co-treated with Resveratrol] results in increased expression of LIG1 mRNA (PMID 19167446)
- [Coumestrol co-treated with Resveratrol] results in decreased expression of LIN7A mRNA (PMID 19167446)
- [Coumestrol co-treated with 2,3-bis(3'-hydroxybenzyl)butyrolactone] results in increased expression of LINC00052 mRNA (PMID 19167446)
- [Coumestrol co-treated with Resveratrol] results in increased expression of LINC00052 mRNA (PMID 19167446)
- [Coumestrol co-treated with Resveratrol] results in decreased expression of LMCD1 mRNA (PMID 19167446)
- [Coumestrol co-treated with 2,3-bis(3'-hydroxybenzyl)butyrolactone] results in increased expression of LMNB1 mRNA (PMID 19167446)
- [Coumestrol co-treated with Resveratrol] results in increased expression of LMNB1 mRNA (PMID 19167446)
- [Coumestrol co-treated with 2,3-bis(3'-hydroxybenzyl)butyrolactone] results in increased expression of LMNB2 mRNA (PMID 19167446)
- [Coumestrol co-treated with Resveratrol] results in increased expression of LMNB2 mRNA (PMID 19167446)
- [Coumestrol co-treated with 2,3-bis(3'-hydroxybenzyl)butyrolactone] results in increased expression of LRIG1 mRNA (PMID 19167446)
- [Coumestrol co-treated with Resveratrol] results in increased expression of LRIG1 mRNA (PMID 19167446)
- [Coumestrol co-treated with Resveratrol] results in increased expression of LRP8 mRNA (PMID 19167446)
- [Coumestrol co-treated with 2,3-bis(3'-hydroxybenzyl)butyrolactone] results in increased expression of LRR1 mRNA (PMID 19167446)
- [Coumestrol co-treated with Resveratrol] results in increased expression of LRR1 mRNA (PMID 19167446)
- [Coumestrol co-treated with 2,3-bis(3'-hydroxybenzyl)butyrolactone] results in increased expression of LSM2 mRNA (PMID 19167446)
- [Coumestrol co-treated with Resveratrol] results in increased expression of LYPD6 mRNA (PMID 19167446)
- [Coumestrol co-treated with 2,3-bis(3'-hydroxybenzyl)butyrolactone] results in increased expression of MAD2L1 mRNA (PMID 19167446)
- [Coumestrol co-treated with Resveratrol] results in increased expression of MAD2L1 mRNA (PMID 19167446)
- [Coumestrol co-treated with 2,3-bis(3'-hydroxybenzyl)butyrolactone] results in decreased expression of MAFF mRNA (PMID 19167446)
- [Coumestrol co-treated with 2,3-bis(3'-hydroxybenzyl)butyrolactone] results in decreased expression of MAGI1 mRNA (PMID 19167446)
- [Coumestrol co-treated with Resveratrol] results in increased expression of MAGOHB mRNA (PMID 19167446)
- [Coumestrol co-treated with 2,3-bis(3'-hydroxybenzyl)butyrolactone] results in decreased expression of MALAT1 mRNA (PMID 19167446)
- [Coumestrol co-treated with Resveratrol] results in increased expression of MANEA mRNA (PMID 19167446)
- [Coumestrol co-treated with 2,3-bis(3'-hydroxybenzyl)butyrolactone] results in decreased expression of MAP1B mRNA (PMID 19167446)
- [Coumestrol co-treated with Resveratrol] results in decreased expression of MAP1B mRNA (PMID 19167446)
- [Coumestrol co-treated with 2,3-bis(3'-hydroxybenzyl)butyrolactone] results in decreased expression of MAP4K4 mRNA (PMID 19167446)
- [Coumestrol co-treated with 2,3-bis(3'-hydroxybenzyl)butyrolactone] results in increased expression of MAST4 mRNA (PMID 19167446)
- [Coumestrol co-treated with 2,3-bis(3'-hydroxybenzyl)butyrolactone] results in increased expression of MASTL mRNA (PMID 19167446)
- [Coumestrol co-treated with Resveratrol] results in increased expression of MASTL mRNA (PMID 19167446)
- [Coumestrol co-treated with 2,3-bis(3'-hydroxybenzyl)butyrolactone] results in decreased expression of MATN3 mRNA (PMID 19167446)
- [Coumestrol co-treated with Resveratrol] results in decreased expression of MATN3 mRNA (PMID 19167446)
- [Coumestrol co-treated with 2,3-bis(3'-hydroxybenzyl)butyrolactone] results in increased expression of MAZ mRNA (PMID 19167446)
- [Coumestrol co-treated with 2,3-bis(3'-hydroxybenzyl)butyrolactone] results in decreased expression of MB21D2 mRNA (PMID 19167446)
- [Coumestrol co-treated with 2,3-bis(3'-hydroxybenzyl)butyrolactone] results in increased expression of MCAM mRNA (PMID 19167446)
- [Coumestrol co-treated with Resveratrol] results in increased expression of MCAM mRNA (PMID 19167446)
- [Coumestrol co-treated with 2,3-bis(3'-hydroxybenzyl)butyrolactone] results in increased expression of MCM10 mRNA (PMID 19167446)
- [Coumestrol co-treated with Resveratrol] results in increased expression of MCM10 mRNA (PMID 19167446)
- [Coumestrol co-treated with 2,3-bis(3'-hydroxybenzyl)butyrolactone] results in increased expression of MCM2 mRNA (PMID 19167446)
- [Coumestrol co-treated with Resveratrol] results in increased expression of MCM2 mRNA (PMID 19167446)
- [Coumestrol co-treated with 2,3-bis(3'-hydroxybenzyl)butyrolactone] results in increased expression of MCM3 mRNA (PMID 19167446)
- [Coumestrol co-treated with Resveratrol] results in increased expression of MCM3 mRNA (PMID 19167446)
- [Coumestrol co-treated with 2,3-bis(3'-hydroxybenzyl)butyrolactone] results in increased expression of MCM4 mRNA (PMID 19167446)
- [Coumestrol co-treated with Resveratrol] results in increased expression of MCM4 mRNA (PMID 19167446)
- [Coumestrol co-treated with 2,3-bis(3'-hydroxybenzyl)butyrolactone] results in increased expression of MCM5 mRNA (PMID 19167446)
- [Coumestrol co-treated with Resveratrol] results in increased expression of MCM5 mRNA (PMID 19167446)
- [Coumestrol co-treated with 2,3-bis(3'-hydroxybenzyl)butyrolactone] results in increased expression of MCM6 mRNA (PMID 19167446)
- [Coumestrol co-treated with Resveratrol] results in increased expression of MCM6 mRNA (PMID 19167446)
- [Coumestrol co-treated with 2,3-bis(3'-hydroxybenzyl)butyrolactone] results in increased expression of MCM7 mRNA (PMID 19167446)
- [Coumestrol co-treated with Resveratrol] results in increased expression of MCM7 mRNA (PMID 19167446)
- [Coumestrol co-treated with 2,3-bis(3'-hydroxybenzyl)butyrolactone] results in increased expression of MCM8 mRNA (PMID 19167446)
- [Coumestrol co-treated with Resveratrol] results in increased expression of MCM8 mRNA (PMID 19167446)
- [Coumestrol co-treated with 2,3-bis(3'-hydroxybenzyl)butyrolactone] results in increased expression of MCUB mRNA (PMID 19167446)
- [Coumestrol co-treated with 2,3-bis(3'-hydroxybenzyl)butyrolactone] results in increased expression of MDC1 mRNA (PMID 19167446)
- [Coumestrol co-treated with 2,3-bis(3'-hydroxybenzyl)butyrolactone] results in increased expression of MEA1 mRNA (PMID 19167446)
- [Coumestrol co-treated with 2,3-bis(3'-hydroxybenzyl)butyrolactone] results in decreased expression of MEAF6 mRNA (PMID 19167446)
- [Coumestrol co-treated with Resveratrol] results in decreased expression of MEAF6 mRNA (PMID 19167446)
- [Coumestrol co-treated with 2,3-bis(3'-hydroxybenzyl)butyrolactone] results in decreased expression of MEF2A mRNA (PMID 19167446)
- [Coumestrol co-treated with 2,3-bis(3'-hydroxybenzyl)butyrolactone] results in increased expression of MELK mRNA (PMID 19167446)
- [Coumestrol co-treated with Resveratrol] results in increased expression of MELK mRNA (PMID 19167446)
- [Coumestrol co-treated with 2,3-bis(3'-hydroxybenzyl)butyrolactone] results in increased expression of MEPCE mRNA (PMID 19167446)
- [Coumestrol co-treated with 2,3-bis(3'-hydroxybenzyl)butyrolactone] results in decreased expression of METAP2 mRNA (PMID 19167446)
- [Coumestrol co-treated with 2,3-bis(3'-hydroxybenzyl)butyrolactone] results in decreased expression of MGAT4B mRNA (PMID 19167446)
- [Coumestrol co-treated with 2,3-bis(3'-hydroxybenzyl)butyrolactone] results in decreased expression of MGLL mRNA (PMID 19167446)
- [Coumestrol co-treated with Resveratrol] results in decreased expression of MGLL mRNA (PMID 19167446)
- [Coumestrol co-treated with 2,3-bis(3'-hydroxybenzyl)butyrolactone] results in increased expression of MGP mRNA (PMID 19167446)
- [Coumestrol co-treated with Resveratrol] results in increased expression of MGP mRNA (PMID 19167446)
- [Coumestrol co-treated with Resveratrol] results in increased expression of MICB mRNA (PMID 19167446)
- [Coumestrol co-treated with 2,3-bis(3'-hydroxybenzyl)butyrolactone] results in decreased expression of MIR21 mRNA (PMID 19167446)
- [Coumestrol co-treated with 2,3-bis(3'-hydroxybenzyl)butyrolactone] results in increased expression of MIS18BP1 mRNA (PMID 19167446)
- [Coumestrol co-treated with Resveratrol] results in increased expression of MIS18BP1 mRNA (PMID 19167446)
- [Coumestrol co-treated with 2,3-bis(3'-hydroxybenzyl)butyrolactone] results in increased expression of MKI67 mRNA (PMID 19167446)
- [Coumestrol co-treated with Resveratrol] results in increased expression of MKI67 mRNA (PMID 19167446)
- [Coumestrol co-treated with 2,3-bis(3'-hydroxybenzyl)butyrolactone] results in decreased expression of MKNK2 mRNA (PMID 19167446)
- [Coumestrol co-treated with 2,3-bis(3'-hydroxybenzyl)butyrolactone] results in increased expression of MLH1 mRNA (PMID 19167446)
- [Coumestrol co-treated with Resveratrol] results in decreased expression of MMP16 mRNA (PMID 19167446)
- [Coumestrol co-treated with 2,3-bis(3'-hydroxybenzyl)butyrolactone] results in decreased expression of MOAP1 mRNA (PMID 19167446)
- [Coumestrol co-treated with 2,3-bis(3'-hydroxybenzyl)butyrolactone] results in increased expression of MPHOSPH9 mRNA (PMID 19167446)
- [Coumestrol co-treated with Resveratrol] results in increased expression of MPHOSPH9 mRNA (PMID 19167446)
- [Coumestrol co-treated with Resveratrol] results in increased expression of MPPED2 mRNA (PMID 19167446)
- [Coumestrol co-treated with 2,3-bis(3'-hydroxybenzyl)butyrolactone] results in increased expression of MRE11 mRNA (PMID 19167446)
- [Coumestrol co-treated with Resveratrol] results in increased expression of MRE11 mRNA (PMID 19167446)
- [Coumestrol co-treated with 2,3-bis(3'-hydroxybenzyl)butyrolactone] results in increased expression of MRM2 mRNA (PMID 19167446)
- [Coumestrol co-treated with 2,3-bis(3'-hydroxybenzyl)butyrolactone] results in increased expression of MRPL37 mRNA (PMID 19167446)
- [Coumestrol co-treated with 2,3-bis(3'-hydroxybenzyl)butyrolactone] results in increased expression of MRPS26 mRNA (PMID 19167446)
- [Coumestrol co-treated with 2,3-bis(3'-hydroxybenzyl)butyrolactone] results in increased expression of MRPS27 mRNA (PMID 19167446)
- [Coumestrol co-treated with Resveratrol] results in increased expression of MRPS6 mRNA (PMID 19167446)
- [Coumestrol co-treated with 2,3-bis(3'-hydroxybenzyl)butyrolactone] results in increased expression of MSH6 mRNA (PMID 19167446)
- [Coumestrol co-treated with Resveratrol] results in increased expression of MSH6 mRNA (PMID 19167446)
- [Coumestrol co-treated with 2,3-bis(3'-hydroxybenzyl)butyrolactone] results in increased expression of MTCP1 mRNA (PMID 19167446)
- [Coumestrol co-treated with 2,3-bis(3'-hydroxybenzyl)butyrolactone] results in increased expression of MTFP1 mRNA (PMID 19167446)
- [Coumestrol co-treated with Resveratrol] results in increased expression of MTFP1 mRNA (PMID 19167446)
- [Coumestrol co-treated with Resveratrol] results in increased expression of MTFR2 mRNA (PMID 19167446)
- [Coumestrol co-treated with 2,3-bis(3'-hydroxybenzyl)butyrolactone] results in increased expression of MTHFD1 mRNA (PMID 19167446)
- [Coumestrol co-treated with Resveratrol] results in increased expression of MTHFD1 mRNA (PMID 19167446)
- [Coumestrol co-treated with 2,3-bis(3'-hydroxybenzyl)butyrolactone] results in increased expression of MTMR4 mRNA (PMID 19167446)
- [Coumestrol co-treated with 2,3-bis(3'-hydroxybenzyl)butyrolactone] results in decreased expression of MTUS1 mRNA (PMID 19167446)
- [Coumestrol co-treated with 2,3-bis(3'-hydroxybenzyl)butyrolactone] results in decreased expression of MVP mRNA (PMID 19167446)
- [Coumestrol co-treated with Resveratrol] results in decreased expression of MVP mRNA (PMID 19167446)
- [Coumestrol co-treated with 2,3-bis(3'-hydroxybenzyl)butyrolactone] results in decreased expression of MXD4 mRNA (PMID 19167446)
- [Coumestrol co-treated with 2,3-bis(3'-hydroxybenzyl)butyrolactone] results in increased expression of MYB mRNA (PMID 19167446)
- [Coumestrol co-treated with 2,3-bis(3'-hydroxybenzyl)butyrolactone] results in increased expression of MYBL2 mRNA (PMID 19167446)
- [Coumestrol co-treated with Resveratrol] results in increased expression of MYBL2 mRNA (PMID 19167446)
- [Coumestrol co-treated with 2,3-bis(3'-hydroxybenzyl)butyrolactone] results in increased expression of MYCBP mRNA (PMID 19167446)
- [Coumestrol co-treated with Resveratrol] results in decreased expression of MYH14 mRNA (PMID 19167446)
- [Coumestrol co-treated with 2,3-bis(3'-hydroxybenzyl)butyrolactone] results in decreased expression of MYLIP mRNA (PMID 19167446)
- [Coumestrol co-treated with 2,3-bis(3'-hydroxybenzyl)butyrolactone] results in decreased expression of MYO1B mRNA (PMID 19167446)
- [Coumestrol co-treated with Resveratrol] results in decreased expression of MYO1B mRNA (PMID 19167446)
- [Coumestrol co-treated with 2,3-bis(3'-hydroxybenzyl)butyrolactone] results in decreased expression of MYO5A mRNA (PMID 19167446)
- [Coumestrol co-treated with Resveratrol] results in decreased expression of MYO5A mRNA (PMID 19167446)
- [Coumestrol co-treated with 2,3-bis(3'-hydroxybenzyl)butyrolactone] results in decreased expression of MYO5B mRNA (PMID 19167446)
- [Coumestrol co-treated with 2,3-bis(3'-hydroxybenzyl)butyrolactone] results in decreased expression of MYO6 mRNA (PMID 19167446)
- [Coumestrol co-treated with 2,3-bis(3'-hydroxybenzyl)butyrolactone] results in increased expression of MZT1 mRNA (PMID 19167446)
- [Coumestrol co-treated with 2,3-bis(3'-hydroxybenzyl)butyrolactone] results in decreased expression of N4BP1 mRNA (PMID 19167446)
- [Coumestrol co-treated with 2,3-bis(3'-hydroxybenzyl)butyrolactone] results in increased expression of NAA50 mRNA (PMID 19167446)
- [Coumestrol co-treated with Resveratrol] results in increased expression of NAB1 mRNA (PMID 19167446)
- [Coumestrol co-treated with Resveratrol] results in increased expression of NADK2 mRNA (PMID 19167446)
- [Coumestrol co-treated with 2,3-bis(3'-hydroxybenzyl)butyrolactone] results in decreased expression of NANOS1 mRNA (PMID 19167446)
- [Coumestrol co-treated with Resveratrol] results in decreased expression of NANOS1 mRNA (PMID 19167446)
- [Coumestrol co-treated with 2,3-bis(3'-hydroxybenzyl)butyrolactone] results in increased expression of NASP mRNA (PMID 19167446)
- [Coumestrol co-treated with Resveratrol] results in increased expression of NASP mRNA (PMID 19167446)
- [Coumestrol co-treated with 2,3-bis(3'-hydroxybenzyl)butyrolactone] results in decreased expression of NBEA mRNA (PMID 19167446)
- [Coumestrol co-treated with Resveratrol] results in decreased expression of NBEA mRNA (PMID 19167446)
- [Coumestrol co-treated with 2,3-bis(3'-hydroxybenzyl)butyrolactone] results in decreased expression of NBEAL1 mRNA (PMID 19167446)
- [Coumestrol co-treated with 2,3-bis(3'-hydroxybenzyl)butyrolactone] results in increased expression of NBPF1 mRNA (PMID 19167446)
- [Coumestrol co-treated with 2,3-bis(3'-hydroxybenzyl)butyrolactone] results in increased expression of NCAPG mRNA (PMID 19167446)
- [Coumestrol co-treated with Resveratrol] results in increased expression of NCAPG mRNA (PMID 19167446)
- [Coumestrol co-treated with 2,3-bis(3'-hydroxybenzyl)butyrolactone] results in increased expression of NCAPG2 mRNA (PMID 19167446)
- [Coumestrol co-treated with Resveratrol] results in increased expression of NCAPG2 mRNA (PMID 19167446)
- [Coumestrol co-treated with Resveratrol] results in increased expression of NCAPH mRNA (PMID 19167446)
- [Coumestrol co-treated with 2,3-bis(3'-hydroxybenzyl)butyrolactone] results in decreased expression of NCOA1 mRNA (PMID 19167446)
- [Coumestrol co-treated with Resveratrol] results in decreased expression of NCOA1 mRNA (PMID 19167446)
- [Coumestrol co-treated with 2,3-bis(3'-hydroxybenzyl)butyrolactone] results in decreased expression of NCOA7 mRNA (PMID 19167446)
- [Coumestrol co-treated with Resveratrol] results in decreased expression of NCOA7 mRNA (PMID 19167446)
- [Coumestrol co-treated with 2,3-bis(3'-hydroxybenzyl)butyrolactone] results in increased expression of NDC1 mRNA (PMID 19167446)
- [Coumestrol co-treated with Resveratrol] results in increased expression of NDC1 mRNA (PMID 19167446)
- [Coumestrol co-treated with 2,3-bis(3'-hydroxybenzyl)butyrolactone] results in increased expression of NDC80 mRNA (PMID 19167446)
- [Coumestrol co-treated with Resveratrol] results in increased expression of NDC80 mRNA (PMID 19167446)
- [Coumestrol co-treated with 2,3-bis(3'-hydroxybenzyl)butyrolactone] results in increased expression of NDE1 mRNA (PMID 19167446)
- [Coumestrol co-treated with Resveratrol] results in increased expression of NDE1 mRNA (PMID 19167446)
- [Coumestrol co-treated with 2,3-bis(3'-hydroxybenzyl)butyrolactone] results in decreased expression of NDFIP1 mRNA (PMID 19167446)
- [Coumestrol co-treated with 2,3-bis(3'-hydroxybenzyl)butyrolactone] results in decreased expression of NEAT1 mRNA (PMID 19167446)
- [Coumestrol co-treated with 2,3-bis(3'-hydroxybenzyl)butyrolactone] results in decreased expression of NEBL mRNA (PMID 19167446)
- [Coumestrol co-treated with Resveratrol] results in decreased expression of NEBL mRNA (PMID 19167446)
- [Coumestrol co-treated with Resveratrol] results in decreased expression of NECTIN2 mRNA (PMID 19167446)
- [Coumestrol co-treated with 2,3-bis(3'-hydroxybenzyl)butyrolactone] results in decreased expression of NEDD4L mRNA (PMID 19167446)
- [Coumestrol co-treated with 2,3-bis(3'-hydroxybenzyl)butyrolactone] results in decreased expression of NEDD9 mRNA (PMID 19167446)
- [Coumestrol co-treated with Resveratrol] results in decreased expression of NEDD9 mRNA (PMID 19167446)
- [Coumestrol co-treated with 2,3-bis(3'-hydroxybenzyl)butyrolactone] results in increased expression of NEIL3 mRNA (PMID 19167446)
- [Coumestrol co-treated with Resveratrol] results in increased expression of NEIL3 mRNA (PMID 19167446)
- [Coumestrol co-treated with Resveratrol] results in increased expression of NEK2 mRNA (PMID 19167446)
- [Coumestrol co-treated with Resveratrol] results in decreased expression of NELL2 mRNA (PMID 19167446)
- [Coumestrol co-treated with Resveratrol] results in increased expression of NEMP1 mRNA (PMID 19167446)
- [Coumestrol co-treated with 2,3-bis(3'-hydroxybenzyl)butyrolactone] results in increased expression of NEURL1B mRNA (PMID 19167446)
- [Coumestrol co-treated with 2,3-bis(3'-hydroxybenzyl)butyrolactone] results in increased expression of NFATC2IP mRNA (PMID 19167446)
- [Coumestrol co-treated with 2,3-bis(3'-hydroxybenzyl)butyrolactone] results in decreased expression of NFIL3 mRNA (PMID 19167446)
- [Coumestrol co-treated with 2,3-bis(3'-hydroxybenzyl)butyrolactone] results in increased expression of NHERF1 mRNA (PMID 19167446)
- [Coumestrol co-treated with 2,3-bis(3'-hydroxybenzyl)butyrolactone] results in decreased expression of NINL mRNA (PMID 19167446)
- [Coumestrol co-treated with Resveratrol] results in increased expression of NKAIN1 mRNA (PMID 19167446)
- [Coumestrol co-treated with 2,3-bis(3'-hydroxybenzyl)butyrolactone] results in decreased expression of NMT2 mRNA (PMID 19167446)
- [Coumestrol co-treated with 2,3-bis(3'-hydroxybenzyl)butyrolactone] results in increased expression of NMU mRNA (PMID 19167446)
- [Coumestrol co-treated with 2,3-bis(3'-hydroxybenzyl)butyrolactone] results in increased expression of NOM1 mRNA (PMID 19167446)
- [Coumestrol co-treated with 2,3-bis(3'-hydroxybenzyl)butyrolactone] results in decreased expression of NPAS3 mRNA (PMID 19167446)
- [Coumestrol co-treated with Resveratrol] results in decreased expression of NPAS3 mRNA (PMID 19167446)
- [Coumestrol co-treated with 2,3-bis(3'-hydroxybenzyl)butyrolactone] results in increased expression of NPEPPS mRNA (PMID 19167446)
- [Coumestrol co-treated with 2,3-bis(3'-hydroxybenzyl)butyrolactone] results in decreased expression of NPHP3 mRNA (PMID 19167446)
- [Coumestrol co-treated with 2,3-bis(3'-hydroxybenzyl)butyrolactone] results in decreased expression of NPNT mRNA (PMID 19167446)
- [Coumestrol co-treated with 2,3-bis(3'-hydroxybenzyl)butyrolactone] results in increased expression of NPY1R mRNA (PMID 19167446)
- [Coumestrol co-treated with Resveratrol] results in increased expression of NPY1R mRNA (PMID 19167446)
- [Coumestrol co-treated with 2,3-bis(3'-hydroxybenzyl)butyrolactone] results in decreased expression of NQO1 mRNA (PMID 19167446)
- [Coumestrol co-treated with 2,3-bis(3'-hydroxybenzyl)butyrolactone] results in increased expression of NQO2 mRNA (PMID 19167446)
- [Coumestrol co-treated with Resveratrol] results in increased expression of NQO2 mRNA (PMID 19167446)
- [Coumestrol co-treated with Resveratrol] results in decreased expression of NR2F2 mRNA (PMID 19167446)
